Pathway figure: Matricellular Protein Thrombospondin-1 Globally Regulates Cardiovascular Function and Responses to Stress via CD47
Paper: The Matricellular Protein Thrombospondin-1 Globally Regulates Cardiovascular Function and Responses to Stress via CD47. David D. Roberts, et al. Matrix Biol. ;31(3):162-169. PMC3295899, F2
Possible Homo sapiens genes, matched automatically to the figure's text: CD47, SRC, PDK1

Caption: Binding of TSP1 to CD47 has a global effect upon the canonical NO pathway. In endothelial cells, TSP1 inhibits VEGFR2 activation through its ability to disrupt the constitutive interactions of CD47 with VEGFR2 (). This CD47 signal limits Akt-mediated phosphorylation of eNOS at Ser1177 and alters endothelial cell calcium transients to prevent calmodulin-mediated activation of eNOS, thereby redundantly suppressing NO production stimulated by VEGF or acetylcholine. CD47 ligation also controls VEGFR2 signaling through the PLCγ pathway and the TSAd adapter to Src that mediate NO-independent endothelial cell growth, migration, and permeability responses. The TSP1/CD47 signal also inhibits heme-dependent and hem-independent activation of the NO cellular target sGC in all vascular cells and T cells (). TSP1/CD47 signaling independently inhibits the cGMP-stimulated activation of the cGMP target cGK-1. Thus, the TSP1/CD47 axis is a global inhibitor of endogenous and exogenous NO, NO-pro-drugs such as nitrite (), and cGMP promoting drugs such as synthetic activators of sCG (YC-1, BAY 41-2272; (Miller et al., 2010a) and cGMP phosphodiesterase inhibitors (e.g. sildenafil).
